Hierarchy: Proteoglycans
KEGG BRITE hierarchy ko00535

Cell surface proteoglycans
Syndecan family (transmembrane HSPG)
  K06257 SDC1; syndecan 1
  K16336 SDC2; syndecan 2
  K16337 SDC3; syndecan 3
  K16338 SDC4; syndecan 4
Glypican family (GPI-anchored HSPG)
  K08107 GPC1; glypican 1
  K08108 GPC2; glypican 2 (cerebroglycan)
  K08109 GPC3; glypican 3 (OCI-5)
  K08110 GPC4; glypican 4 (K-glypican)
  K08111 GPC5; glypican 5
  K08112 GPC6; glypican 6
  K02306 DALLY; dally
Others
  K08114 PTPRZ; protein tyrosine phosphatase, receptor-type, Z polypeptide [EC:3.1.3.48]
  K05843 TGFBR3; transforming growth factor, beta receptor III
  K08115 CSPG4; chondroitin sulfate proteoglycan 4
  K06505 CD74, DHLAG; CD74 antigen
  K08116 CSPG5; chondroitin sulfate proteoglycan 5 (neuroglycan C)
  K06256 CD44; CD44 antigen
  K03907 THBD, CD141; thrombomodulin
  K04520 APP; amyloid beta (A4) protein
  K08117 APLP2; amyloid beta (A4) precursor-like protein 2
  K25036 ESM1; endothelial cell-specific molecule 1

Extracellular matrix (ECM) proteoglycans
Small leucine-rich proteoglycan (SLRP) family
  class I
    K08118 BGN; biglycan
    K04660 DCN; decorin
    K08119 ECM2; extracellular matrix protein 2
    K08120 ASPN; asporin
  class II
    K08121 FMOD; fibromodulin
    K08122 LUM; lumican
    K08123 KERA; keratocan
    K08124 OMD; osteomodulin
    K08125 PRELP; proline arginine-rich end leucine-rich repeat protein
  class III
    K08126 OGN; osteoglycin (osteoinductive factor, mimecan)
    K08127 DSPG3; dermatan sulfate proteoglycan 3 (epiphycan)
    K08128 OPTC; opticin
  class IV
    K06248 CHAD; chondroadherin
    K08129 NYX; nyctalopin
    K08130 TSK, LRRC54; tsukushi (leucine-rich repeat-containing protein 54)
  class V
    K25037 PODN; podocan
    K25038 PODNL1; podocan-like protein 1
Aggrecan / versican family
  K06792 AGC1, CSPG1; aggrecan 1
  K06793 CSPG2, VCAN; chondroitin sulfate proteoglycan 2 (versican)
  K06794 CSPG3; chondroitin sulfate proteoglycan 3 (neurocan)
  K06795 BCAN; brevican
Basement membrane proteoglycans
  K06255 HSPG2; heparan sulfate proteoglycan 2 (perlecan)
  K06254 AGRN; agrin
  K08135 COL15A; collagen, type XV, alpha
  K06823 COL18A; collagen, type XVIII, alpha
  K06669 SMC3, CSPG6; structural maintenance of chromosome 3 (chondroitin sulfate proteoglycan 6)
  K08134 LEPRE; leucine proline-enriched proteoglycan (leprecan)
Others
  K06849 PGSG; proteoglycan peptide core protein
  K08136 SPOCK, TIC1; sparc/osteonectin, cwcv and kazal-like domeins proteoglycan (testican)
  K24286 PRG4; proteoglycan 4
  K08131 COL9A; collagen, type IX, alpha
  K08132 COL12A; collagen, type XII, alpha
  K08133 COL14A; collagen, type XIV, alpha
